Complex: STAGA core complex
Species: Homo sapiens
Database: CORUM
Synonyms: SPT3-TAF9-GCN5 acetyltransferase complex
Functions: histone acetyltransferase activity; nucleus; DNA topological change; positive regulation of DNA-templated transcription; chromosome organization
Purification: anti tag coimmunoprecipitation
Reference: PMID 9726987

Subunits (3):
- KAT2A (lysine acetyltransferase 2A): Histone acetyltransferase KAT2A
- SUPT3H (SPT3 homolog, SAGA and STAGA complex component): Transcription initiation protein SPT3 homolog
- TAF9 (TATA-box binding protein associated factor 9): Transcription initiation factor TFIID subunit 9
